SCARNA9L (Homo sapiens): relations recorded in Comparative Toxicogenomics Database

SCARNA9L is affected by Lactic Acid [PMID 30851411]; Polystyrenes [PMID 25102311]; Resveratrol [PMID 23557933]; bisphenol A [PMID 22574217, 29275510]; cadmium dichloride [PMID 26314618]; potassium chromate [PMID 22714537].